# NUGGC
Organism: Homo sapiens
Identifier: Q68CJ6
Protein name: Nuclear GTPase SLIP-GC

Regulation collected from pathway and interaction resources:
FOXP3 (Forkhead box protein P3) regulates transcription of NUGGC [HTRIdb; PMID 20554955]

Intercellular roles and location: intracellular